Possible Homo sapiens genes, matched automatically to the figure's text: MICU1, MICU2, MCU, IRS1, KRAS, PDK1, PTEN, TSC1

Caption: Redox signaling modulates metabolic reprogramming. a Proteins enter mitochondria through the intermembrane space via the disulfide relay mechanism. Substrates traverse the mitochondrial outer membrane via the TOM complex, where their free thiols are oxidized by Mia40, facilitating their translocation across the membrane or insertion into the inner membrane. The disulfide bonds of Mia40 are subsequently transferred to FAD, which then transfers its free electrons to cytochrome c. These electrons are then consumed by the electron transport chain to reduce O2 and generate H2O. b Disulfide relay substrates can be categorized into three groups: classical substrates, MTS-containing substrates, and complex substrates without MTS. c The insulin receptor and insulin-like growth factor receptor can activate the PI3K-AKT pathway and the RAS-RAF-MEK-ERK pathway, with PTEN regulating PI3K activation. The upregulated ratio of AMP to ATP can activate AMPK, thereby influencing the activation of TSC1/2. Free amino acids can activate mTORC1, thus impacting cell growth and the occurrence of autophagy
Paper: Redox regulation: mechanisms, biology and therapeutic targets in diseases. Bowen Li, et al. Signal Transduct Target Ther. 2025;10(NA). PMC11885647, F5
Pathway figure: Redox signaling modulates metabolic reprogramming
